Organism: Rattus norvegicus
Source: PhosphoSitePlus regulatory sites

Modified sites with a known effect (4):
- S606 phosphorylation: TPASPVQsPTRAGTK | process: cytoskeletal reorganization | PMID 21606488
- S692 phosphorylation: SVTSGPLsPEGSPSK | process: cytoskeletal reorganization | PMID 21606488
- S712 phosphorylation: KKKFRTPsFLKKSKK | function: intracellular localization | process: cytoskeletal reorganization | PMID 9679146
- S725 phosphorylation: KKKEKVEs_______ | function: intracellular localization | process: cytoskeletal reorganization | PMID 9679146

Protein: Add2 (adducin 2)
Protein type: Cytoskeletal; Motility/polarity/chemotaxis
UniProt: Q05764
